Text mining of the figure suggests these Homo sapiens genes: ATF6, ELF2, XBP1, ATF4

Caption: . Canonical endoplasmic reticulum (ER) stress-induced unfolded protein response (UPR) pathways in mammals. Homeostatic perturbations leads to the accumulation of unfolded or misfolded proteins in the ER, which causes the dissociation of binding protein/glucose-regulated protein 78 (BiP/GRP78) from the luminal domain of three ER stress sensors PKR-like ER kinase (PERK), inositol-requiring enzyme 1 (IRE1), and activating transcription factor 6 (ATF6) to exert its chaperone function. BiP/GRP78 dissociation renders PERK to undergo dimerization and transphosphorylation, and activation of its kinase activity, which then phosphorylates Ser51 on eukaryotic initiation factor 2α (eIF2α) to decrease global protein translation but selectively increases translation of ATF4 mRNA. ATF4 acting as a transcription factor induces expression of UPR target genes involved in amino acid (AA) biosynthesis, anti-oxidant response, and apoptosis. C/EBP homologous protein (CHOP) as one of direct ATF4 target genes subsequently activates expression of growth arrest and DNA damage-inducible protein (GADD34), a regulatory subunit of protein phosphatase 1 (PP1), which contributes to dephosphorylation of eIF2α to resume protein translation. ER oxidoreductin 1 (ERO1), another CHOP target gene, is an ER oxidoreductase. IRE1, the most conserved branch of UPR pathways throughout eukaryotes also undergoes dimerization (or oligomerization), transphosphorylation, and activation of endoRNase activity. This RNase function removes a 26-base intron from X-box binding protein 1 (Xbp1) mRNA to generate Xbp1s, a shorter spliced form of Xbp1 mRNA (XBP1s). XBP1s, a basic leucine zipper (bZIP) transcription factor controls a diverse range of UPR target genes including protein fold, ER-associated degradation (ERAD), trafficking, lipogenesis, inflammation, etc. This RNase activity also leads to a regulated IRE1-dependent decay (RIDD) of mRNA to reduce protein loading in the ER. Activation of ATF6 translocates from ER to Golgi apparatus with unknown processes where it is proteolytically cleaved by the Ser protease site 1 and site 2 proteases (S1P/S2P), generating ATF6(n), n-terminal truncated form of bZIP transcription factor. ATF6(n) activates the expression of its target genes involved in protein folding, ERAD, and ER biogenesis. Overall, activation of each sensor generates bZIP transcription factor ATF4, XBP1s, and ATF6(n), respectively that induces the expression of their relevant target genes associated with protein-folding fidelity, ERAD, ER biogenesis, lipogenesis, inflammation, amino acid biosynthesis, anti-oxidant response, etc. Both PERK and IRE1 contribute to reducing protein loading in the ER by suppressing global protein translation via phosphorylation of eIF2α and triggering RIDD of mRNA, respectively. Therefore, ER stress is alleviated by various feedback mechanisms from three branches of UPR pathways at the level of transcription, post-transcription or translation. However, prolonged and unmitigated ER stress induces apoptosis by ATF4-CHOP pathway.
Paper: Nuclear Receptors Resolve Endoplasmic Reticulum Stress to Improve Hepatic Insulin Resistance. Jae Man Lee. Diabetes Metab J. 2017 Feb;41(1):10-19. PMC5328691, Fig. 1
Pathway figure: Nuclear Receptors Resolve Endoplasmic Reticulum Stress to Improve Hepatic Insulin Resistance
